PEBP4, phosphatidylethanolamine-binding protein 4 (Homo sapiens)

Lipid-related gene in the LIPID MAPS Proteome Database (LMP006757). Gene ID 157310. UniProt Q96S96.

Synonyms: CORK-1; CORK1; GWTM1933; HEL-S-300; PEBP-4; PRO4408; hPEBP4
Alternate names: phosphatidylethanolamine-binding protein 4; cousin-of-RKIP 1 protein; protein cousin-of-RKIP 1; epididymis secretory protein Li 300
Map Location: 8p21.3
Summary: The phosphatidylethanolamine (PE)-binding proteins, including PEBP4, are an evolutionarily conserved family of proteins with pivotal biologic functions, such as lipid binding and inhibition of serine proteases (Wang et al., 2004 [PubMed 15302887]).[supplied by OMIM, Dec 2008]
Function: Seems to promote cellular resistance to TNF-induced apoptosis by inhibiting activation of the Raf-1/MEK/ERK pathway, JNK and phosphatidylethanolamine externalization.
Similarity: Belongs to the phosphatidylethanolamine-binding protein family.
Subcellular Location: Lysosome .
Tissue Specificity: Ubiquitously expressed. Highly expressed in tumor cells.
GO component: extracellular vesicular exosome (IDA); lysosome (IEA)
Domains: Phosphatidylethanolamine-binding protein PEBP; Phosphatidylethanolamine-binding, conserved site